cathepsin L
Class: enzyme
Family: C1: Papain
Genes: human CTSL; mouse Ctsl

Ligands:
1. AC1115 (inhibitor, inhibition; pIC50 10.2; human; PMID 38181791)
2. CAA0225 (inhibitor, inhibition; pIC50 8.7; rat; PMID 19252298)
3. D6-3 (inhibitor, inhibition; pIC50 9.6; human; PMID 39292661)
4. GC-376 (inhibitor, inhibition; pIC50 8.4; human; PMID 34414360)
5. K11777 (inhibitor, inhibition; pKi 7.3; human; PMID 33787221)
6. KGP94 (inhibitor, inhibition; pIC50 6.9; human; PMID 20933415)
7. LHVS (inhibitor, inhibition, selective; pIC50 8.1; human; PMID 17535802)
8. MG-101 (inhibitor, inhibition; pKi 10.2; human; PMID 38630165)
9. Mpro inhibitor 13b (inhibitor, inhibition; pKi 6.5; human; PMID 38630165)
10. UAWJ9-36-3 (inhibitor, inhibition; pIC50 5.7; human; PMID 34414360)
11. VBY-825 (inhibitor, inhibition; pKi 9.6; human; PMID 20447439)
12. compound 1 [PMID: 40415551] (inhibitor, inhibition; pIC50 7.5; human; PMID 40415551)
13. compound 4d [PMID: 38746883] (inhibitor, inhibition; pIC50 6.2; human; PMID 38746883)